# ANP32E (acidic nuclear phosphoprotein 32 family member E)

Organism: Homo sapiens
Source: CollecTRI2
Regulator class: candidate transcription cofactor
Content: signed links from curated resources and from text mining of abstracts (ExTRI2); counts in brackets are statements of an increase or a decrease

Activated targets (9):
- MMP9 (matrix metallopeptidase 9): ExTRI2; PMID 32304784
- CCNE1 (cyclin E1): ExTRI2; PMID 29633513
- NUF2 (NUF2 component of NDC80 kinetochore complex): ExTRI2 (3 up, 0 down); PMID 35795988
- CTNNB1 (catenin beta 1): ExTRI2; PMID 33148205
- CCNE2 (cyclin E2): ExTRI2; PMID 29633513
- E2F1 (E2F transcription factor 1): ExTRI2 (3 up, 0 down); PMID 29633513
- TGFB1 (transforming growth factor beta 1): ExTRI2; PMID 36263179
- MMP13 (matrix metallopeptidase 13): ExTRI2; PMID 32304784
- SMAD3 (SMAD family member 3): ExTRI2; PMID 36263179

Repressed targets (3):
- ACTA1 (actin alpha 1, skeletal muscle): ExTRI2; PMID 36859829
- FN1 (fibronectin 1): ExTRI2 (2 up, 1 down); PMID 36263179, 36859829
- SERPINE1 (serpin family E member 1): ExTRI2; PMID 36859829

Targets with no sign in the literature, given a positive sign by the database's default rules (2):
- ANP32A (acidic nuclear phosphoprotein 32 family member A): ExTRI2; PMID 12438741
- PTPA (protein phosphatase 2 phosphatase activator): ExTRI2; PMID 16420440
